MNXR163770: 2-[(L-alanin-3-ylcarbamoyl)methyl]-3-(2-aminoethylcarbamoyl)-2-hydroxypropanoate:2-oxoglutarate ligase (staphyloferrin B-forming)

Reaction: diphosphate (MNXM11) + H(+) (MNXM1) + AMP (MNXM728294) + staphyloferrin B (MNXM740638) = 2-oxoglutarate (MNXM1368744) + ATP (MNXM3) + 2-[(L-alanin-3-ylcarbamoyl)methyl]-3-(2-aminoethylcarbamoyl)-2-hydroxypropanoate (MNXM746921)
Mass and charge balanced.
Compounds:
- diphosphate (MNXM11; chebi:33019), HO7P2, charge -3, SMILES [H]OP(=O)([O-])OP(=O)([O-])[O-]
- H(+) (MNXM1; mnx:PROTON), H, charge 1, SMILES [H+]
- AMP (MNXM728294; chebi:456215), C10H12N5O7P, charge -2, SMILES NC1=NC=NC2=C1N=CN2[C@@H]1O[C@H](COP(=O)([O-])[O-])[C@@H](O)[C@H]1O
- staphyloferrin B (MNXM740638; chebi:136993), C16H22N4O11, charge -2, SMILES [NH3+][C@@H](CNC(=O)C[C@@](O)(CC(=O)NCCNC(=O)CCC(=O)C(=O)[O-])C(=O)[O-])C(=O)[O-]
- 2-oxoglutarate (MNXM1368744; chebi:16810), C5H4O5, charge -2, SMILES O=C([O-])CCC(=O)C(=O)[O-]
- ATP (MNXM3; chebi:30616), C10H12N5O13P3, charge -4, SMILES NC1=NC=NC2=C1N=CN2[C@@H]1O[C@H](COP(=O)([O-])OP(=O)([O-])OP(=O)([O-])[O-])[C@@H](O)[C@H]1O
- 2-[(L-alanin-3-ylcarbamoyl)methyl]-3-(2-aminoethylcarbamoyl)-2-hydroxypropanoate (MNXM746921; chebi:142971), C11H20N4O7, charge 0, SMILES [NH3+]CCNC(=O)C[C@](O)(CC(=O)NC[C@H]([NH3+])C(=O)[O-])C(=O)[O-]
EC numbers: 6.3.2.56 (staphyloferrin B synthase); 6.3.2.ad

The same reaction in each source database:
- KEGG R12312 (2-[(L-alanin-3-ylcarbamoyl)methyl]-3-(2-aminoethylcarbamoyl)-2-hydroxypropanoate:2-oxoglutarate ligase (staphyloferrin B-forming)): ATP + 2-[(L-Alanin-3-ylcarbamoyl)methyl]-3-(2-aminoethylcarbamoyl)-2-hydroxypropanoate + 2-Oxoglutarate <=> AMP + Diphosphate + Staphyloferrin B
- MetaCyc RXN-19823: ATP + 2-[(L-alanin-3-ylcarbamoyl)methyl]-3-(2-aminoethylcarbamoyl)-2-hydroxypropanoate + 2-oxoglutarate => AMP + diphosphate + staphyloferrin B + H+
- Rhea 59132: 2-[(L-alanin-3-ylcarbamoyl)methyl]-3-(2-aminoethylcarbamoyl)-2-hydroxypropanoate + 2-oxoglutarate + ATP = staphyloferrin B + AMP + diphosphate + H(+)
- ModelSEED rxn42395: ATP + 2-Oxoglutarate + 2-[(L-alanin-3-ylcarbamoyl)methyl]-3-(2-aminoethylcarbamoyl)-2-hydroxypropanoate = PPi + AMP + 2 H+ + staphyloferrin B
